# Interleukin-31 receptor, α subunit
Class: catalytic receptor
Family: IL-6 receptor family
Genes: human IL31RA; mouse Il31ra; rat Il31ra

Ligands:
- Approved drug: nemolizumab (antibody, binding, selective; pKd 8.7; human)